Organism: Homo sapiens
Source: CORUM
Cell line: HEK 293 cells
Purification: anti tag coimmunoprecipitation
Reference: PMID 24057292

Subunits (1):
- NPR2 (natriuretic peptide receptor 2): Atrial natriuretic peptide receptor 2; 2 copies

Complex: ANPR-B receptor
The natriuretic peptide receptor 2 (NPR2) is activated by its ligand CNP and catalyzes the formation of cGMP from GTP. In the absence of CNP, NPR2 exists as a homodimer or homotetramer, and ligand binding does not lead to further multimerization. NPR2 signaling is essential for long bone growth.
Synonyms: NPR2 homodimer; Atrial natriuretic peptide receptor 2; ANP receptor
Functions: endochondral ossification; chondrocyte differentiation; guanylate cyclase activity; receptor guanylyl cyclase signaling pathway; natriuretic peptide receptor activity; peptide hormone binding
Disease: Homozygous and compound heterozygous inactivating NPR2 mutations cause acromesomelic dysplasia, Maroteaux type, and heterozygous inactivating mutations have been associated with short stature. An activating mutation in the kinase homology domain of NPR2 causes extremely tall stature without skeletal deformities (PMID: 24057292).
Drugs: Vosoritide (BMN-111) is a recombinant CNP analogue that has been engineered to resist degradation by neutral endopeptidase, allowing for a longer half-life. Vosoritide mimics binding of CNP and activates NPR2 signaling with subsequent inhibition of FGFR3 downstream signaling, leading to the promotion of chondrocyte proliferation and differentiation (PMID: 33761804; 37156065).
